Organism: Homo sapiens
Category: Metabolite Pathway / Metabolic

Description:
N-Acetyl-L-tryptophan or N-Acetyltryptophan, belongs to the class of organic compounds known as N-acyl-alpha amino acids. N-acyl-alpha amino acids are compounds containing an alpha amino acid which bears an acyl group at its terminal nitrogen atom. N-Acetyltryptophan can also be classified as an alpha amino acid or a derivatized alpha amino acid. Technically, N-Acetyltryptophan is a biologically available N-terminal capped form of the proteinogenic alpha amino acid L-tryptophan. N-acetyl amino acids can be produced either via direct synthesis of specific N-acetyltransferases or via the proteolytic degradation of N-acetylated proteins by specific hydrolases. N-terminal acetylation of proteins is a widespread and highly conserved process in eukaryotes that is involved in protection and stability of proteins. About 85% of all human proteins and 68% of all yeast proteins are acetylated at their N-terminus. Several proteins from prokaryotes and archaea are also modified by N-terminal acetylation. The majority of eukaryotic N-terminal-acetylation reactions occur through N-acetyltransferase enzymes or NAT. N-acetylated amino acids, such as N-acetyltryptophan can be released by an N-acylpeptide hydrolase from peptides generated by proteolytic degradation. In addition to the NAT enzymes and protein-based acetylation, N-acetylation of free tryptophan can also occur. Many N-acetylamino acids, including N-acetyltryptophan are classified as uremic toxins if present in high abundance in the serum or plasma. Uremic toxins are a diverse group of endogenously produced molecules that, if not properly cleared or eliminated by the kidneys, can cause kidney damage, cardiovascular disease and neurological deficits. Acetyltryptophan has been identified as a catabolite of tryptophan generated by the gut microbiota. After absorption through the intestinal epithelium, tryptophan catabolites enter the bloodstream and are later excreted in the urine.

Proteins:
Arylamine N-acetyltransferase 2 (NAT2, P11245)

Compounds and other labels in the diagram:
Acetyl-CoA; Coenzyme A; L-Tryptophan; N-acetyltryptophan; Protein

References:
PMID 26317986, PMID 34986597, PMID 21750686, PMID 30054468, PMID 18287557, PMID 7920692, PMID 2734109, PMID 2340091

Pathway: Metabolism and Physiological Effects of N-Acetyltryptophan (SMP0126721, PW128325)